Heparan Sulfate Proteoglycans
Danio rerio, Comparative Toxicogenomics Database, MeSH D019812

Heparan Sulfate Proteoglycans affects the activity of protein:
- fgf10a (PMID 16221725)

Interactions in context:
- EXT2 protein results in increased chemical synthesis of Heparan Sulfate Proteoglycans (PMID 16221725)
- EXTL3 protein results in increased chemical synthesis of Heparan Sulfate Proteoglycans (PMID 16221725)
